Relations of Homo sapiens UBE2L3 in Comparative Toxicogenomics Database, through Pathway Commons
Gene-to-gene relations here were derived automatically, often by joining two papers through a shared chemical. They need not mean that one gene acts on the other.

UBE2L3 has its expression controlled by NOG [PMID 27188386].
UBE2L3 has its state changed by OGA.
UBE2L3 is affected by 2,3,7,8-tetrachlorodibenzodioxine [PMID 19770486, 26318284, 28621812, 29274324]; CGP 52608 [PMID 28238834]; Resveratrol [PMID 18089832]; Selenium [PMID 19244175]; Vitamin E [PMID 19244175]; benzo[a]pyrene [PMID 34332006]; benzo[e]pyrene [PMID 30157460]; bisphenol A [PMID 31601247]; butane-2,3-dione [PMID 34031698]; carcinogenic agent [PMID 22269147]; copper(II) oxide [PMID 25470785]; copper(II) sulfate [PMID 20599845]; diazinon [PMID 22964155]; dorsomorphin [PMID 27188386]; doxorubicin [PMID 29803840]; enzyme inhibitor [PMID 23301498]; formaldehyde [PMID 23649840]; ivermectin [PMID 32959892]; lead(0) [PMID 19921347]; methapyrilene [PMID 30157460]; methylmercury chloride [PMID 28001369]; mutagen [PMID 22269147]; ozone [PMID 35430440]; piroxicam [PMID 21858171]; quercetin [PMID 21632981].
UBE2L3 is affected by ribonucleotide; silicon dioxide [PMID 25351596]; sodium arsenite [PMID 20050688, 34032870]; temozolomide [PMID 31758290]; thimerosal [PMID 27188386]; valproic acid [PMID 23179753, 26272509, 27188386].
UBE2L3 is in a complex with RORA.